Organism: Homo sapiens

Regulation collected from pathway and interaction resources:
PGR (Progesterone receptor) induces transcription of [this gene product] [HTRI, HTRIdb, DoRothEA confidence D; PMID 20034404]
Binding partners, no direction known: RAB8B [SPIKE; PMID 18772196]; SNAP25 [SPIKE; PMID 17055430, 18287496, 19004828]; SYN1 [SPIKE; PMID 17055430, 18287496, 19004828]

Intercellular roles and location: intracellular, intracellular intercellular related, plasma membrane, transmembrane, transmembrane predicted

Target: OTOF
Identifier: Q9HC10
Protein name: Otoferlin